MNXR201857: reaction in the MetaNetX namespace

Reaction: FAD (MNXM1364149) [side 1] + NAD(+) (MNXM8) [side 2] = FAD (MNXM1364149) [side 2] + NAD(+) (MNXM8) [side 1]
Mass and charge balanced. Transport between compartments.

The same reaction in each source database:
- Rhea 73163: FAD(out) + NAD(+)(in) = FAD(in) + NAD(+)(out)
